Reaction: 19-(4-Hydroxyphenyl)nonadecanoyl adenylate + Acyl-carrier protein <=> AMP + 19-(4-Hydroxyphenyl)nonadecanoyl-[acp]
KEGG reaction R11925

## Equation
19-(4-Hydroxyphenyl)nonadecanoyl adenylate + Acyl-carrier protein <=> AMP + 19-(4-Hydroxyphenyl)nonadecanoyl-[acp]

## Compounds
  AMP (C00020, C10H14N5O7P)
  Acyl-carrier protein (C00229, HSR)
  19-(4-Hydroxyphenyl)nonadecanoyl adenylate (C21447, C35H54N5O9P)
  19-(4-Hydroxyphenyl)nonadecanoyl-[acp] (C21507, C25H41O2SR)

## Substrate-product pairs
  Acyl-carrier protein / 19-(4-Hydroxyphenyl)nonadecanoyl-[acp] (RC00039)
  AMP / 19-(4-Hydroxyphenyl)nonadecanoyl adenylate (RC00070)

## Enzymes
  4-hydroxyphenylalkanoate adenylyltransferase FadD29 (EC 6.2.1.51)

## Orthologs
  4-hydroxyphenylalkanoate adenylyltransferase (fadD29, K21059)

## Comment
  the second step of the two-step reaction (see R11924, R11538+R11925)

## Cross-references
  RHEA: 55735
